Hip14, Huntingtin-interacting protein 14 (Drosophila melanogaster)
============================================================

Lipid-related gene in the LIPID MAPS Proteome Database (LMP009083). Gene ID 39747. UniProt Q9VUW9, M9PFE4.

Synonyms: 3L1; CG 6017; CG6017; dHIP14; Dmel\CG6017; hip14; l(3)72Ad
Map Location: 72C1-72C1
Catalytic Activity: Palmitoyl-CoA + [protein]-L-cysteine = [protein]-S-palmitoyl-L-cysteine + CoA.
Similarity: Belongs to the DHHC palmitoyltransferase family.
Similarity: Contains 1 DHHC-type zinc finger.
Similarity: Contains 5 ANK repeats.
Similarity: Contains DHHC-type zinc finger.
GO function: protein-cysteine S-palmitoyltransferase activity (ISS); zinc ion binding (IEA)
GO process: positive regulation of protein secretion (IMP); protein palmitoylation (ISS); spermatogenesis (IMP); synaptic transmission (IMP); synaptic vesicle exocytosis (IMP)
GO component: Golgi apparatus (IDA); integral component of membrane (IEA); synapse (IDA); synaptic vesicle (IDA)
Domains: Ankyrin repeat; Ankyrin repeat-containing domain; Zinc finger, DHHC-type, palmitoyltransferase